Urethane
organism not stated, Comparative Toxicogenomics Database, MeSH D014520

Urethane analog results in decreased activity of protein:
- F10 (PMID 10839461)

Interactions in context:
- CYP2E1 affects the oxidation of Urethane (PMID 17341656)
- CYP2E1 protein affects the oxidation of Urethane (PMID 17093202)
